Organism: Homo sapiens
Source: GO_Intercell, locational category of intercellular communication

Members (15421):
- KAT6A, KAT6B, KAT7, KAT8, KATNA1, KATNAL1, KATNAL2, KATNB1, KATNBL1, KATNIP, KAZN, KBTBD12, KBTBD13, KBTBD2, KBTBD3, KBTBD6, KBTBD7, KBTBD8, KCMF1, KCNA1, KCNA2, KCNA3, KCNA5, KCNA6, KCNAB1, KCNAB2, KCNAB3, KCNB1, KCNC2, KCNC3, KCNE1, KCNE2, KCNE3, KCNG3, KCNG4, KCNH1, KCNH2, KCNIP1, KCNIP2, KCNIP3, KCNIP4, KCNJ11, KCNJ18, KCNJ4, KCNJ6, KCNJ8, KCNK1, KCNK12, KCNK13, KCNK16
- KCNK2, KCNK6, KCNK9, KCNN1, KCNN2, KCNN3, KCNN4, KCNQ1, KCNQ3, KCNQ5, KCNRG, KCNS1, KCNS2, KCNS3, KCTD1, KCTD10, KCTD11, KCTD13, KCTD15, KCTD17, KCTD19, KCTD2, KCTD20, KCTD5, KCTD6, KCTD7, KCTD9, KDELR1, KDELR2, KDELR3, KDF1, KDM1A, KDM1B, KDM2A, KDM2B, KDM3A, KDM3B, KDM4A, KDM4B, KDM4C, KDM4D, KDM4E, KDM4F, KDM5A, KDM5B, KDM5C, KDM5D, KDM6A, KDM6B, KDM7A
- KDM8, KDR, KDSR, KEAP1, KEL, KERA, KGD4, KHDC1, KHDC1L, KHDC3L, KHDC4, KHDRBS1, KHDRBS2, KHDRBS3, KHK, KHNYN, KHSRP, KIAA0319, KIAA0319L, KIAA0513, KIAA0586, KIAA0753, KIAA1191, KIAA1210, KIAA1217, KIAA1614, KIAA1671, KIAA1755, KICS2, KIDINS220, KIF11, KIF12, KIF13A, KIF13B, KIF14, KIF15, KIF16B, KIF17, KIF18A, KIF18B, KIF19, KIF1A, KIF1B, KIF1C, KIF20A, KIF20B, KIF21A, KIF21B, KIF22, KIF23
- KIF24, KIF25, KIF26A, KIF26B, KIF27, KIF28P, KIF2A, KIF2B, KIF2C, KIF3A, KIF3B, KIF3C, KIF4A, KIF4B, KIF5A, KIF5B, KIF5C, KIF6, KIF7, KIF9, KIFAP3, KIFBP, KIFC1, KIFC2, KIFC3, KIN, KIR2DL4, KIRREL1, KIRREL3, KIT, KITLG, KIZ, KL, KLB, KLC1, KLC2, KLC3, KLC4, KLF1, KLF10, KLF11, KLF12, KLF13, KLF14, KLF15, KLF16, KLF17, KLF18, KLF2, KLF3
- KLF4, KLF5, KLF6, KLF7, KLF8, KLF9, KLHDC1, KLHDC10, KLHDC2, KLHDC3, KLHDC8B, KLHL1, KLHL10, KLHL11, KLHL12, KLHL13, KLHL14, KLHL15, KLHL17, KLHL18, KLHL2, KLHL20, KLHL21, KLHL22, KLHL23, KLHL24, KLHL25, KLHL28, KLHL29, KLHL3, KLHL30, KLHL31, KLHL35, KLHL38, KLHL4, KLHL40, KLHL41, KLHL42, KLHL5, KLHL6, KLHL7, KLHL8, KLHL9, KLK1, KLK10, KLK11, KLK12, KLK13, KLK14, KLK15
- KLK2, KLK3, KLK4, KLK5, KLK6, KLK7, KLK8, KLK9, KLKP1, KLLN, KMO, KMT2A, KMT2B, KMT2C, KMT2D, KMT2E, KMT5A, KMT5B, KMT5C, KNCN, KNDC1, KNG1, KNL1, KNOP1, KNSTRN, KNTC1, KPNA1, KPNA2, KPNA3, KPNA4, KPNA5, KPNA6, KPNA7, KPNB1, KPRP, KPTN, KRAS, KREMEN2, KRI1, KRIT1, KRR1, KRT1, KRT10, KRT12, KRT13, KRT14, KRT15, KRT16, KRT17, KRT18
- KRT19, KRT2, KRT20, KRT222, KRT23, KRT24, KRT25, KRT26, KRT27, KRT28, KRT3, KRT31, KRT32, KRT33A, KRT33B, KRT34, KRT35, KRT36, KRT37, KRT38, KRT39, KRT4, KRT40, KRT5, KRT6A, KRT6B, KRT6C, KRT7, KRT71, KRT72, KRT73, KRT74, KRT75, KRT76, KRT77, KRT78, KRT79, KRT8, KRT80, KRT81, KRT82, KRT83, KRT84, KRT85, KRT86, KRT87P, KRT9, KRTAP1-1, KRTAP1-3, KRTAP1-4
- KRTAP1-5, KRTAP10-1, KRTAP10-10, KRTAP10-11, KRTAP10-12, KRTAP10-2, KRTAP10-3, KRTAP10-4, KRTAP10-5, KRTAP10-6, KRTAP10-7, KRTAP10-8, KRTAP10-9, KRTAP11-1, KRTAP12-1, KRTAP12-2, KRTAP12-3, KRTAP12-4, KRTAP13-1, KRTAP13-2, KRTAP13-3, KRTAP13-4, KRTAP15-1, KRTAP16-1, KRTAP17-1, KRTAP19-1, KRTAP19-2, KRTAP19-3, KRTAP19-4, KRTAP19-5, KRTAP19-6, KRTAP19-7, KRTAP19-8, KRTAP2-1, KRTAP2-2, KRTAP2-3, KRTAP2-4, KRTAP20-1, KRTAP20-2, KRTAP20-3, KRTAP20-4, KRTAP21-1, KRTAP21-2, KRTAP21-3, KRTAP22-1, KRTAP22-2, KRTAP23-1, KRTAP24-1, KRTAP25-1, KRTAP26-1
- KRTAP27-1, KRTAP29-1, KRTAP3-1, KRTAP3-2, KRTAP3-3, KRTAP4-1, KRTAP4-11, KRTAP4-12, KRTAP4-16, KRTAP4-2, KRTAP4-3, KRTAP4-4, KRTAP4-5, KRTAP4-6, KRTAP4-7, KRTAP4-8, KRTAP4-9, KRTAP5-1, KRTAP5-10, KRTAP5-11, KRTAP5-2, KRTAP5-3, KRTAP5-4, KRTAP5-5, KRTAP5-6, KRTAP5-7, KRTAP5-8, KRTAP5-9, KRTAP6-1, KRTAP6-2, KRTAP6-3, KRTAP7-1, KRTAP8-1, KRTAP9-1, KRTAP9-2, KRTAP9-3, KRTAP9-4, KRTAP9-6, KRTAP9-7, KRTAP9-8, KRTAP9-9, KRTCAP2, KRTDAP, KSR1, KSR2, KTN1, KXD1, KY, KYAT1, KYAT3
- KYNU, L1RE1, L2HGDH, L3MBTL1, L3MBTL2, L3MBTL3, L3MBTL4, LACC1, LACRT, LACTB, LACTB2, LAD1, LAGE3, LAIR1, LALBA, LAMA3, LAMA5, LAMB1, LAMB2, LAMC1, LAMC2, LAMP1, LAMP2, LAMP3, LAMP5, LAMTOR1, LAMTOR2, LAMTOR3, LAMTOR4, LAMTOR5, LANCL1, LANCL2, LAP3, LAPTM4A, LAPTM4B, LAPTM5, LARGE1, LARGE2, LARP1, LARP1B, LARP4, LARP4B, LARP6, LARP7, LARS1, LARS2, LAS1L, LASP1, LAT, LAT2
- LATS1, LATS2, LAX1, LBH, LBHD1, LBR, LBX1, LBX2, LCA5, LCA5L, LCE1A, LCE1D, LCE3D, LCK, LCLAT1, LCMT1, LCMT2, LCN2, LCOR, LCORL, LCP1, LCP2, LCTL, LDAF1, LDAH, LDB1, LDB2, LDB3, LDHA, LDHAL6A, LDHAL6B, LDHB, LDHC, LDHD, LDLR, LDLRAD4, LDLRAP1, LDOC1, LECT2, LEF1, LEFTY2, LEMD2, LEMD3, LENG1, LENG8, LEO1, LEP, LEPROT, LEPROTL1, LETM1
- LETM2, LETMD1, LEUTX, LFNG, LGALS1, LGALS12, LGALS13, LGALS14, LGALS3, LGALS3BP, LGALS4, LGALS7B, LGALS8, LGALS9, LGALS9B, LGALS9C, LGI1, LGI3, LGMN, LGR5, LGR6, LGSN, LHB, LHCGR, LHFPL2, LHPP, LHX1, LHX2, LHX3, LHX4, LHX5, LHX6, LHX8, LHX9, LIAS, LIAT1, LIF, LIG1, LIG3, LIG4, LILRA3, LILRA4, LILRA5, LILRB1, LILRB2, LILRB3, LILRB4, LIMA1, LIMCH1, LIMD1
- LIMD2, LIME1, LIMK1, LIMK2, LIMS1, LIMS2, LIMS3, LIN28A, LIN28B, LIN37, LIN52, LIN54, LIN7C, LIN9, LINC-PINT, LINC01547, LINC02914, LIPA, LIPC, LIPE, LIPF, LIPG, LIPT1, LIPT2, LITAF, LITAFD, LIX1, LIX1L, LLGL1, LLGL2, LLPH, LMAN1, LMAN1L, LMAN2, LMAN2L, LMBR1L, LMBRD1, LMCD1, LMF1, LMF2, LMLN, LMNA, LMNB1, LMNB2, LMNTD1, LMNTD2, LMO1, LMO2, LMO3, LMO4
- LMO7, LMOD1, LMOD2, LMOD3, LMTK2, LMTK3, LMX1A, LMX1B, LNPEP, LNPK, LNX1, LONP1, LONP2, LONRF1, LONRF2, LONRF3, LORICRIN, LOX, LOXL1, LOXL2, LOXL3, LPAR1, LPAR2, LPAR3, LPAR4, LPCAT1, LPCAT2, LPCAT3, LPCAT4, LPGAT1, LPIN1, LPIN2, LPIN3, LPO, LPP, LPXN, LRAT, LRATD1, LRATD2, LRBA, LRCH1, LRCH3, LRCH4, LRG1, LRGUK, LRIF1, LRIG2, LRIG3, LRIT1, LRIT3
- LRP1, LRP2, LRP2BP, LRP4, LRP5, LRP6, LRP8, LRPAP1, LRPPRC, LRR1, LRRC1, LRRC10, LRRC14, LRRC18, LRRC19, LRRC2, LRRC23, LRRC25, LRRC26, LRRC28, LRRC30, LRRC32, LRRC34, LRRC39, LRRC40, LRRC41, LRRC45, LRRC49, LRRC51, LRRC58, LRRC59, LRRC61, LRRC63, LRRC69, LRRC7, LRRC75A, LRRC8A, LRRC8B, LRRC8C, LRRC8D, LRRC8E, LRRC9, LRRCC1, LRRD1, LRRFIP1, LRRIQ1, LRRIQ4, LRRK1, LRRK2, LRRTM1
- LRSAM1, LRWD1, LSAMP, LSG1, LSM1, LSM10, LSM11, LSM12, LSM14A, LSM14B, LSM2, LSM3, LSM4, LSM5, LSM6, LSM7, LSM8, LSP1, LSS, LST1, LTA, LTA4H, LTB, LTB4R2, LTBP1, LTBR, LTC4S, LTF, LTK, LTN1, LTO1, LTV1, LUC7L, LUC7L2, LUC7L3, LUM, LURAP1, LURAP1L, LUZP1, LUZP4, LXN, LY6G6F, LY6K, LY96, LYAR, LYL1, LYN, LYNX1, LYPD4, LYPD6
- LYPLA1, LYPLA2, LYPLAL1, LYRM1, LYRM2, LYRM4, LYRM7, LYRM9, LYSET, LYSMD1, LYSMD3, LYST, LYZ, LYZL4, LYZL6, LZTFL1, LZTR1, LZTS1, LZTS2, LZTS3, M1AP, M6PR, MAB21L1, MAB21L2, MACC1, MACF1, MACIR, MACO1, MACROD1, MACROD2, MACROH2A1, MACROH2A2, MAD1L1, MAD2L1, MAD2L1BP, MAD2L2, MADD, MAEA, MAEL, MAF, MAF1, MAFA, MAFB, MAFF, MAFG, MAFIP, MAFK, MAGEA1, MAGEA10, MAGEA11
- MAGEA12, MAGEA13P, MAGEA2B, MAGEA3, MAGEA4, MAGEA6, MAGEA8, MAGEA9B, MAGEB1, MAGEB10, MAGEB16, MAGEB17, MAGEB18, MAGEB2, MAGEB3, MAGEB4, MAGEB5, MAGEB6, MAGEB6B, MAGEC1, MAGEC2, MAGEC3, MAGED1, MAGED2, MAGED4, MAGEE1, MAGEE2, MAGEF1, MAGEH1, MAGEL2, MAGI1, MAGI2, MAGI3, MAGOH, MAGOHB, MAGT1, MAIP1, MAJIN, MAK, MAK16, MAL, MAL2, MALL, MALRD1, MALSU1, MALT1, MAMDC2, MAML1, MAML2, MAML3
- MAMLD1, MAMSTR, MAN1A1, MAN1A2, MAN1B1, MAN1C1, MAN2A1, MAN2A2, MAN2B1, MAN2B2, MAN2C1, MANBA, MANEA, MANEAL, MANF, MANSC1, MAOA, MAOB, MAP10, MAP1A, MAP1B, MAP1LC3A, MAP1LC3B, MAP1LC3B2, MAP1LC3C, MAP1S, MAP2, MAP2K1, MAP2K2, MAP2K3, MAP2K4, MAP2K5, MAP2K6, MAP2K7, MAP3K1, MAP3K10, MAP3K11, MAP3K12, MAP3K13, MAP3K14, MAP3K15, MAP3K19, MAP3K2, MAP3K20, MAP3K21, MAP3K3, MAP3K4, MAP3K5, MAP3K6, MAP3K7
- MAP3K7CL, MAP3K8, MAP3K9, MAP4, MAP4K1, MAP4K2, MAP4K3, MAP4K4, MAP4K5, MAP6, MAP6D1, MAP7, MAP7D1, MAP7D2, MAP7D3, MAP9, MAPDA, MAPK1, MAPK10, MAPK11, MAPK12, MAPK13, MAPK14, MAPK15, MAPK3, MAPK4, MAPK6, MAPK7, MAPK8, MAPK8IP1, MAPK8IP2, MAPK8IP3, MAPK9, MAPKAP1, MAPKAPK2, MAPKAPK3, MAPKAPK5, MAPKBP1, MAPRE1, MAPRE2, MAPRE3, MAPT, MARCHF1, MARCHF11, MARCHF2, MARCHF3, MARCHF4, MARCHF5, MARCHF6, MARCHF6-DT
- MARCHF7, MARCHF8, MARCHF9, MARCKS, MARCKSL1, MARCO, MARCOL, MARF1, MARK1, MARK2, MARK3, MARK4, MARS1, MARS2, MARVELD1, MARVELD2, MARVELD3, MAS1, MAS1L, MASP1, MAST1, MAST2, MAST3, MAST4, MASTL, MAT1A, MAT2A, MAT2B, MATCAP1, MATK, MATN3, MATR3, MAU2, MAVS, MAX, MAZ, MB, MBD1, MBD2, MBD3, MBD3L1, MBD3L2, MBD3L2B, MBD3L3, MBD3L4, MBD3L5, MBD4, MBD5, MBD6, MBIP
- MBL2, MBLAC1, MBLAC2, MBNL1, MBNL2, MBNL3, MBOAT1, MBOAT2, MBOAT4, MBOAT7, MBP, MBTD1, MBTPS1, MBTPS2, MC1R, MC2R, MC3R, MC4R, MC5R, MCAT, MCC, MCCC1, MCCC2, MCCD1, MCEE, MCEMP1, MCF2, MCF2L, MCF2L2, MCFD2, MCIDAS, MCL1, MCM10, MCM2, MCM3, MCM3AP, MCM4, MCM5, MCM6, MCM7, MCM8, MCM9, MCMBP, MCMDC2, MCOLN1, MCOLN2, MCOLN3, MCPH1, MCRIP1, MCRIP2
- MCRS1, MCTP1, MCTP2, MCTS1, MCTS2, MCU, MCUB, MCUR1, MDC1, MDFI, MDFIC, MDFIC2, MDGA1, MDH1, MDH2, MDK, MDM1, MDM2, MDM4, MDN1, ME1, ME2, ME3, MEA1, MEAF6, MEAK7, MECOM, MECP2, MECR, MED1, MED10, MED11, MED12, MED12L, MED13, MED13L, MED14, MED15, MED16, MED17, MED18, MED19, MED20, MED21, MED22, MED23, MED24, MED25, MED26, MED27
- MED28, MED29, MED30, MED31, MED4, MED6, MED7, MED8, MED9, MEDAG, MEF2A, MEF2B, MEF2C, MEF2D, MEFV, MEGF8, MEI4, MEIG1, MEIKIN, MEIOB, MEIOC, MEIOSIN, MEIS1, MEIS2, MEIS3, MEIS3P1, MEIS3P2, MELK, MELTF, MEMO1, MEN1, MEOX1, MEOX2, MEPCE, MEPE, MERTK, MESD, MESP1, MESP2, MEST, MET, METAP1, METAP1D, METAP2, METTL1, METTL13, METTL14, METTL15, METTL16, METTL17
- METTL18, METTL21A, METTL21C, METTL22, METTL23, METTL2A, METTL2B, METTL3, METTL4, METTL5, METTL6, METTL8, METTL9, MEX3A, MEX3B, MEX3C, MEX3D, MFAP1, MFAP3L, MFF, MFGE8, MFHAS1, MFI, MFN1, MFN2, MFNG, MFSD1, MFSD10, MFSD12, MFSD2A, MFSD8, MGA, MGAM, MGARP, MGAT1, MGAT2, MGAT3, MGAT4A, MGAT4B, MGAT4C, MGAT4D, MGAT5, MGAT5B, MGLL, MGME1, MGMT, MGRN1, MGST1, MGST2, MGST3
- MIA2, MIA3, MIB1, MIB2, MICA, MICAL1, MICAL2, MICAL3, MICALL1, MICALL2, MICOS10, MICOS13, MICU1, MICU2, MICU3, MID1, MID1IP1, MID2, MIDEAS, MIDN, MIEF1, MIEF2, MIEN1, MIER1, MIER2, MIER3, MIF, MIF4GD, MIGA1, MIGA2, MINAR1, MINAR2, MINDY1, MINDY2, MINDY3, MINK1, MINPP1, MIOS, MIOX, MIPEP, MIPOL1, MIR155HG, MIR9-1HG, MIS12, MIS18A, MIS18BP1, MISFA, MISP, MITD1, MITF
- MIX23, MIXL1, MKI67, MKKS, MKLN1, MKNK1, MKNK2, MKRN1, MKRN2, MKRN3, MKS1, MKX, MLANA, MLC1, MLDHR, MLEC, MLF1, MLF2, MLH1, MLH3, MLIP, MLKL, MLLT1, MLLT10, MLLT11, MLLT3, MLLT6, MLNR, MLPH, MLST8, MLX, MLXIP, MLXIPL, MLYCD, MMAA, MMAB, MMACHC, MMADHC, MMD, MMD2, MME, MMGT1, MMP11, MMP12, MMP14, MMP16, MMP2, MMP23B, MMP24, MMP25
- MMP27, MMP28, MMP3, MMP8, MMP9, MMRN1, MMS19, MMS22L, MMTAG2, MMUT, MN1, MNAT1, MND1, MNDA, MNS1, MNT, MNX1, MOAP1, MOB1A, MOB1B, MOB2, MOB3A, MOB3B, MOB3C, MOB4, MOBP, MOCOS, MOCS1, MOCS2, MOCS3, MOGAT1, MOGAT2, MOGAT3, MOGS, MOK, MON1A, MON1B, MON2, MORC1, MORC2, MORC3, MORC4, MORF4L1, MORF4L2, MORN2, MORN3, MORN4, MOS, MOSMO, MOSPD1
- MOSPD2, MOSPD3, MOV10, MOV10L1, MOXD1, MOXD2P, MPC1, MPC1L, MPC2, MPDU1, MPDZ, MPEG1, MPG, MPHOSPH10, MPHOSPH6, MPHOSPH8, MPHOSPH9, MPI, MPIG6B, MPL, MPLKIP, MPND, MPO, MPP1, MPP2, MPP4, MPP7, MPPE1, MPRIP, MPST, MPV17, MPV17L, MPV17L2, MPZL2, MR1, MRAP, MRAP2, MRAS, MRC1, MRE11, MREG, MRFAP1, MRGBP, MRGPRF, MRI1, MRLN, MRM1, MRM2, MRM3, MRNIP
- MRO, MROH1, MROH2A, MROH2B, MROH5, MROH6, MROH7, MRPL1, MRPL10, MRPL11, MRPL12, MRPL13, MRPL14, MRPL15, MRPL16, MRPL17, MRPL18, MRPL19, MRPL2, MRPL20, MRPL21, MRPL22, MRPL23, MRPL24, MRPL27, MRPL28, MRPL3, MRPL30, MRPL32, MRPL33, MRPL34, MRPL35, MRPL36, MRPL37, MRPL38, MRPL39, MRPL4, MRPL40, MRPL41, MRPL42, MRPL43, MRPL44, MRPL45, MRPL46, MRPL47, MRPL48, MRPL49, MRPL50, MRPL51, MRPL52
- MRPL53, MRPL54, MRPL55, MRPL57, MRPL58, MRPL9, MRPS10, MRPS11, MRPS12, MRPS14, MRPS15, MRPS16, MRPS17, MRPS18A, MRPS18B, MRPS18C, MRPS2, MRPS21, MRPS22, MRPS23, MRPS24, MRPS25, MRPS26, MRPS27, MRPS28, MRPS30, MRPS31, MRPS33, MRPS34, MRPS35, MRPS5, MRPS6, MRPS7, MRPS9, MRRF, MRS2, MRTFA, MRTFB, MRTO4, MS4A1, MS4A3, MS4A4A, MS4A6A, MS4A6E, MS4A7, MSANTD1, MSANTD4, MSC, MSGN1, MSH2
- MSH3, MSH4, MSH5, MSH6, MSI1, MSI2, MSL1, MSL2, MSL3, MSL3B, MSLN, MSMB, MSMO1, MSMP, MSN, MSR1, MSRA, MSRB1, MSRB2, MSRB3, MST1R, MSTN, MSTO1, MSX1, MSX2, MT-ATP6, MT-ATP8, MT-CO1, MT-CO2, MT-CO3, MT-CYB, MT-ND1, MT-ND2, MT-ND3, MT-ND4, MT-ND4L, MT-ND5, MT-ND6, MT-RNR1, MT-RNR2, MT1A, MT1B, MT1DP, MT1E, MT1F, MT1G, MT1H, MT1HL1, MT1L, MT1M
- MT1X, MT2A, MT3, MT4, MTA1, MTA2, MTA3, MTAP, MTARC1, MTARC2, MTBP, MTCH1, MTCH2, MTCL1, MTCL2, MTCP1, MTDH, MTERF1, MTERF2, MTERF3, MTERF4, MTF1, MTF2, MTFMT, MTFP1, MTFR1, MTFR1L, MTFR2, MTG1, MTG2, MTHFD1, MTHFD1L, MTHFD2, MTHFD2L, MTHFR, MTHFS, MTHFSD, MTIF2, MTIF3, MTLN, MTM1, MTMR1, MTMR10, MTMR11, MTMR12, MTMR14, MTMR2, MTMR3, MTMR4, MTMR6
- MTMR7, MTMR8, MTMR9, MTNAP1, MTNR1B, MTO1, MTOR, MTPAP, MTPN, MTR, MTRES1, MTREX, MTRF1, MTRF1L, MTRFR, MTRNR2L1, MTRNR2L10, MTRNR2L11, MTRNR2L12, MTRNR2L13, MTRNR2L2, MTRNR2L3, MTRNR2L4, MTRNR2L5, MTRNR2L6, MTRNR2L7, MTRNR2L8, MTRNR2L9, MTRR, MTSS1, MTSS2, MTTP, MTURN, MTUS1, MTUS2, MTX1, MTX2, MTX3, MUC1, MUC12, MUC13, MUC15, MUC16, MUC17, MUC19, MUC2, MUC20, MUC21, MUC3A, MUC3B
- MUC4, MUC5AC, MUC5B, MUC6, MUC7, MUCL1, MUCL3, MUL1, MUS81, MUSTN1, MUTYH, MVB12A, MVB12B, MVD, MVK, MVP, MX1, MX2, MXD1, MXD3, MXD4, MXI1, MXRA7, MXRA8, MYADM, MYADML2, MYB, MYBBP1A, MYBL1, MYBL2, MYBPC1, MYBPC2, MYBPC3, MYBPH, MYBPHL, MYC, MYCBP, MYCBP2, MYCBPAP, MYCL, MYCLP1, MYCN, MYCNOS, MYCT1, MYD88, MYDGF, MYEF2, MYF5, MYF6, MYG1
- MYH1, MYH10, MYH11, MYH13, MYH14, MYH15, MYH16, MYH2, MYH3, MYH4, MYH6, MYH7, MYH7B, MYH8, MYH9, MYL1, MYL10, MYL11, MYL12A, MYL12B, MYL2, MYL3, MYL4, MYL5, MYL6, MYL6B, MYL7, MYL9, MYLIP, MYLK, MYLK2, MYLK3, MYLK4, MYMK, MYMX, MYNN, MYO10, MYO15A, MYO15B, MYO16, MYO18A, MYO18B, MYO19, MYO1A, MYO1B, MYO1C, MYO1D, MYO1E, MYO1F, MYO1G
- MYO1H, MYO3A, MYO3B, MYO5A, MYO5B, MYO5C, MYO6, MYO7A, MYO7B, MYO9A, MYO9B, MYOC, MYOCD, MYOD1, MYOF, MYOG, MYOM1, MYOM2, MYOM3, MYORG, MYOT, MYOZ1, MYOZ2, MYOZ3, MYPN, MYPOP, MYRF, MYRFL, MYRIP, MYSM1, MYT1, MYT1L, MYZAP, MZB1, MZF1, MZT1, MZT2A, MZT2B, Mgu, N4BP1, N4BP2, N4BP2L2, N4BP3, NAA10, NAA11, NAA15, NAA16, NAA20, NAA25, NAA30
- NAA35, NAA38, NAA40, NAA50, NAA60, NAA80, NAAA, NAALADL2, NAB1, NAB2, NABP1, NABP2, NACA, NACA2, NACA4P, NACAD, NACC1, NACC2, NADK, NADK2, NADSYN1, NAE1, NAF1, NAGA, NAGK, NAGLU, NAGPA, NAGS, NAIF1, NAIP, NAMPT, NANOG, NANOGNB, NANOGP1, NANOGP8, NANOS1, NANOS2, NANOS3, NANP, NANS, NAP1L1, NAP1L2, NAP1L3, NAP1L4, NAP1L5, NAP1L6P, NAPA, NAPB, NAPEPLD, NAPG
- NAPRT, NAPSA, NARF, NARS1, NARS2, NASP, NAT1, NAT10, NAT14, NAT2, NAT8, NAT8B, NAT8L, NAV1, NAV2, NAV3, NAXD, NAXE, NBAS, NBDY, NBEA, NBEAL1, NBEAL2, NBN, NBPF1, NBPF10, NBPF11, NBPF12, NBPF14, NBPF15, NBPF19, NBPF20, NBPF26, NBPF3, NBPF4, NBPF5P, NBPF6, NBPF7P, NBPF8, NBPF9, NBR1, NCALD, NCAM1, NCAM2, NCAN, NCAPD2, NCAPD3, NCAPG, NCAPG2, NCAPH
- NCAPH2, NCBP1, NCBP2, NCBP2AS2, NCBP3, NCCRP1, NCDN, NCEH1, NCF1, NCF1B, NCF1C, NCF2, NCF4, NCK1, NCK2, NCKAP1, NCKAP1L, NCKAP5, NCKAP5L, NCKIPSD, NCL, NCLN, NCOA1, NCOA2, NCOA3, NCOA4, NCOA5, NCOA6, NCOA7, NCOR1, NCOR2, NCS1, NCSTN, NDC1, NDC80, NDE1, NDEL1, NDFIP1, NDFIP2, NDN, NDNF, NDOR1, NDP, NDRG1, NDRG2, NDRG3, NDRG4, NDST1, NDST2, NDST3
- NDST4, NDUFA1, NDUFA10, NDUFA11, NDUFA12, NDUFA13, NDUFA2, NDUFA3, NDUFA4, NDUFA4L2, NDUFA5, NDUFA6, NDUFA7, NDUFA8, NDUFA9, NDUFAB1, NDUFAF1, NDUFAF2, NDUFAF3, NDUFAF4, NDUFAF5, NDUFAF6, NDUFAF7, NDUFAF8, NDUFB1, NDUFB10, NDUFB11, NDUFB2, NDUFB3, NDUFB4, NDUFB5, NDUFB6, NDUFB7, NDUFB8, NDUFB9, NDUFC1, NDUFC2, NDUFC2-KCTD14, NDUFS1, NDUFS2, NDUFS3, NDUFS4, NDUFS5, NDUFS6, NDUFS7, NDUFS8, NDUFV1, NDUFV2, NDUFV3, NEB
- NEBL, NECAB1, NECAB2, NECAB3, NECAP1, NECAP2, NEDD1, NEDD4, NEDD4L, NEDD8, NEDD9, NEFH, NEFL, NEFM, NEGR1, NEIL1, NEIL2, NEIL3, NEK1, NEK10, NEK11, NEK2, NEK3, NEK4, NEK6, NEK7, NEK8, NEK9, NELFA, NELFB, NELFCD, NELFE, NELL1, NELL2, NEMF, NEMP1, NEMP2, NENF, NEO1, NEPRO, NES, NET1, NETO1, NEU1, NEU2, NEU3, NEU4, NEURL1, NEURL1B, NEURL2
- NEURL3, NEURL4, NEUROD1, NEUROD2, NEUROD4, NEUROD6, NEUROG1, NEUROG2, NEUROG3, NEXMIF, NEXN, NF1, NF2, NFAM1, NFASC, NFAT5, NFATC1, NFATC2, NFATC2IP, NFATC3, NFATC4, NFE2, NFE2L1, NFE2L2, NFE2L3, NFE4, NFIA, NFIB, NFIC, NFIL3, NFILZ, NFIX, NFKB1, NFKB2, NFKBIA, NFKBIB, NFKBID, NFKBIE, NFKBIL1, NFKBIZ, NFRKB, NFS1, NFU1, NFX1, NFXL1, NFYA, NFYB, NFYC, NGB, NGDN
- NGEF, NGF, NGFR, NGLY1, NGRN, NHEJ1, NHERF1, NHERF2, NHERF4, NHLH1, NHLH2, NHLRC1, NHLRC2, NHLRC3, NHP2, NHS, NIBAN1, NIBAN2, NICN1, NICOL1, NIF3L1, NIFK, NIM1K, NIN, NINL, NIP7, NIPA1, NIPA2, NIPAL1, NIPBL, NIPSNAP1, NIPSNAP2, NIPSNAP3A, NIPSNAP3B, NISCH, NIT1, NIT2, NKAP, NKAPL, NKD1, NKD2, NKG7, NKIRAS1, NKIRAS2, NKRF, NKTR, NKX1-1, NKX1-2, NKX2-1, NKX2-2
- NKX2-3, NKX2-4, NKX2-5, NKX2-6, NKX2-8, NKX3-1, NKX3-2, NKX6-1, NKX6-2, NKX6-3, NLE1, NLGN1, NLGN3, NLK, NLN, NLRC3, NLRC4, NLRC5, NLRP1, NLRP10, NLRP11, NLRP12, NLRP13, NLRP14, NLRP2, NLRP2B, NLRP3, NLRP4, NLRP5, NLRP6, NLRP7, NLRP8, NLRP9, NLRX1, NMBR, NMD3, NME1, NME2, NME2P1, NME3, NME4, NME5, NME6, NME7, NME8, NME9, NMES1, NMI, NMNAT1, NMNAT2
- NMNAT3, NMRAL1, NMRK1, NMRK2, NMT1, NMT2, NMUR1, NMUR2, NNAT, NNMT, NNT, NOA1, NOB1, NOBOX, NOC2L, NOC3L, NOC4L, NOCT, NOD1, NOD2, NODAL, NOG, NOL10, NOL11, NOL12, NOL3, NOL4, NOL4L, NOL6, NOL7, NOL8, NOL9, NOLC1, NOM1, NOMO1, NOMO2, NOMO3, NONO, NOP10, NOP14, NOP16, NOP2, NOP53, NOP56, NOP58, NOP9, NOPCHAP1, NOS1, NOS1AP, NOS2
- NOS3, NOSIP, NOSTRIN, NOTCH1, NOTCH2, NOTCH2NLA, NOTCH3, NOTCH4, NOTO, NOTUM, NOVA1, NOVA2, NOX1, NOX3, NOX4, NOX5, NOXA1, NOXO1, NPAP1, NPAS1, NPAS2, NPAS3, NPAS4, NPAT, NPC1, NPC1L1, NPC2, NPEPL1, NPEPPS, NPFF, NPFFR2, NPHP1, NPHP3, NPHP4, NPHS1, NPHS2, NPIPA1, NPIPB2, NPIPB3, NPL, NPLOC4, NPM1, NPM2, NPM3, NPNT, NPPA, NPPB, NPPC, NPR1, NPR2
- NPRL2, NPRL3, NPSR1, NPTX1, NPY, NPY2R, NPY5R, NQO1, NQO2, NR0B1, NR0B2, NR1D1, NR1D2, NR1H2, NR1H3, NR1H4, NR1I2, NR1I3, NR2C1, NR2C2, NR2C2AP, NR2E1, NR2E3, NR2F1, NR2F2, NR2F6, NR3C1, NR3C2, NR4A1, NR4A2, NR4A3, NR5A1, NR5A2, NR6A1, NRAP, NRAS, NRBF2, NRBP1, NRBP2, NRDC, NRDE2, NREP, NRF1, NRG1, NRG2, NRG3, NRGN, NRIP1, NRIP2, NRK
- NRL, NRM, NRP1, NRROS, NRSN1, NRSN2, NRTN, NRXN1, NSA2, NSD1, NSD2, NSD3, NSDHL, NSF, NSFL1C, NSG1, NSG2, NSL1, NSMAF, NSMCE1, NSMCE2, NSMCE3, NSMCE4A, NSMF, NSRP1, NSUN2, NSUN3, NSUN4, NSUN5, NSUN6, NT5C, NT5C1A, NT5C1B, NT5C2, NT5C3A, NT5C3B, NT5DC2, NT5DC3, NT5E, NT5M, NTAN1, NTAQ1, NTF3, NTF4, NTHL1, NTMT1, NTMT2, NTN1, NTN3, NTPCR
- NTRK1, NTRK2, NTRK3, NTS, NTSR1, NUAK1, NUAK2, NUB1, NUBP1, NUBP2, NUBPL, NUCB1, NUCB2, NUCKS1, NUDC, NUDCD1, NUDCD2, NUDCD3, NUDT1, NUDT10, NUDT11, NUDT12, NUDT13, NUDT14, NUDT15, NUDT16, NUDT16L1, NUDT17, NUDT18, NUDT19, NUDT2, NUDT21, NUDT22, NUDT3, NUDT4, NUDT4B, NUDT5, NUDT6, NUDT7, NUDT8, NUDT9, NUF2, NUFIP1, NUFIP2, NUGGC, NUMA1, NUMB, NUMBL, NUP107, NUP133
- NUP153, NUP155, NUP160, NUP188, NUP205, NUP210, NUP210L, NUP214, NUP35, NUP37, NUP42, NUP43, NUP50, NUP54, NUP58, NUP62, NUP62CL, NUP85, NUP88, NUP93, NUP98, NUPR1, NUPR2, NUS1, NUSAP1, NUTF2, NUTM1, NVL, NWD1, NXF1, NXF2B, NXF3, NXF5, NXN, NXT1, NXT2, NYAP1, NYAP2, NYNRIN, OARD1, OAS1, OAS2, OAS3, OASL, OAT, OAZ1, OAZ2, OAZ3, OBI1, OBSCN
- OBSL1, OCA2, OCEL1, OCIAD1, OCIAD2, OCLN, OCM, OCM2, OCRL, ODAD1, ODAD2, ODAD3, ODAD4, ODAM, ODC1, ODF1, ODF2, ODF2L, OFD1, OGA, OGDH, OGDHL, OGFOD1, OGFR, OGG1, OGN, OGT, OIP5, OIT3, OLA1, OLAH, OLFM1, OLFM2, OLFM3, OLFM4, OLIG1, OLIG2, OLIG3, OLR1, OMA1, OMD, OMP, ONECUT1, ONECUT2, ONECUT3, OOEP, OOSP2, OPA1, OPA3, OPALIN
- OPHN1, OPLAH, OPN1SW, OPN3, OPN5, OPRD1, OPRK1, OPRL1, OPRM1, OPTN, OR13C2, OR13C3, OR13C4, OR13C5, OR13C7, OR13C8, OR13C9, OR13D1, OR2A4, OR2AT4, OR2C1, OR2S2, OR51E2, OR6B2, OR6B3, OR6C6, ORC1, ORC2, ORC3, ORC4, ORC5, ORC6, ORM1, ORM2, ORMDL1, ORMDL2, ORMDL3, OS9, OSBP, OSBP2, OSBPL10, OSBPL11, OSBPL1A, OSBPL2, OSBPL3, OSBPL5, OSBPL6, OSBPL7, OSBPL8, OSBPL9
- OSCAR, OSCP1, OSER1, OSGEP, OSGEPL1, OSM, OSR1, OSR2, OST4, OSTC, OSTF1, OSTM1, OTC, OTOF, OTP, OTUB1, OTUB2, OTUD3, OTUD4, OTUD5, OTUD6B, OTUD7A, OTUD7B, OTULIN, OTULINL, OTX1, OTX2, OVCA2, OVGP1, OVOL1, OVOL2, OVOL3, OXA1L, OXCT1, OXCT2, OXLD1, OXNAD1, OXR1, OXSM, OXSR1, OXT, P2RX1, P2RX2, P2RX3, P2RX4, P2RX5, P2RX6, P2RX7, P2RY1, P2RY11
- P2RY12, P2RY13, P2RY6, P2RY8, P3H1, P3H2, P3H3, P3H4, P4HA1, P4HA2, P4HA3, P4HB, P4HTM, PA2G4, PAAF1, PAAT, PABIR1, PABPC1, PABPC1L, PABPC1L2A, PABPC3, PABPC4, PABPC4L, PABPC5, PABPN1, PABPN1L, PACRG, PACS1, PACS2, PACSIN1, PACSIN2, PACSIN3, PADI1, PADI2, PADI3, PADI4, PADI6, PAF1, PAFAH1B1, PAFAH1B2, PAFAH1B3, PAFAH2, PAG1, PAGE4, PAGR1, PAH, PAICS, PAIP1, PAIP2, PAIP2B
- PAK1, PAK1IP1, PAK2, PAK3, PAK4, PAK5, PAK6, PALB2, PALD1, PALLD, PALM, PALM3, PALMD, PALS1, PAM, PAM16, PAN2, PAN3, PANK1, PANK2, PANK3, PANK4, PANO1, PANX1, PANX2, PANX3, PAOX, PAPOLA, PAPOLB, PAPOLG, PAPPA-AS1, PAPSS1, PAPSS2, PAQR3, PAQR4, PAQR7, PAQR8, PARD3, PARD3B, PARD6A, PARD6B, PARD6G, PARG, PARK7, PARL, PARM1, PARN, PARP1, PARP10, PARP11
- PARP12, PARP14, PARP15, PARP16, PARP2, PARP3, PARP4, PARP6, PARP8, PARP9, PARPBP, PARS2, PARVA, PARVB, PARVG, PASD1, PASK, PATE4, PATJ, PATL1, PATL2, PATZ1, PAWR, PAX1, PAX2, PAX3, PAX4, PAX5, PAX6, PAX7, PAX8, PAX9, PAXBP1, PAXIP1, PAXX, PBK, PBLD, PBOV1, PBRM1, PBX1, PBX2, PBX3, PBX4, PBXIP1, PC, PCBD1, PCBD2, PCBP1, PCBP2, PCBP3
- PCBP4, PCCA, PCCB, PCDH1, PCDH7, PCDHA1, PCDHA2, PCDHGA3, PCF11, PCGF1, PCGF2, PCGF3, PCGF5, PCGF6, PCID2, PCIF1, PCK1, PCK2, PCLAF, PCLO, PCM1, PCMT1, PCMTD1, PCMTD2, PCNA, PCNP, PCNT, PCOTH, PCP4, PCSK1, PCSK1N, PCSK2, PCSK4, PCSK5, PCSK6, PCSK7, PCSK9, PCTP, PCYOX1, PCYOX1L, PCYT1A, PCYT1B, PCYT2, PDAP1, PDC, PDCD10, PDCD11, PDCD2, PDCD2L, PDCD4
- PDCD5, PDCD6, PDCD6IP, PDCD7, PDCL, PDCL2, PDCL3, PDE10A, PDE11A, PDE12, PDE1A, PDE1B, PDE1C, PDE2A, PDE3A, PDE3B, PDE4A, PDE4B, PDE4C, PDE4D, PDE4DIP, PDE5A, PDE6A, PDE6B, PDE6C, PDE6D, PDE6G, PDE6H, PDE7A, PDE7B, PDE8A, PDE8B, PDE9A, PDF, PDGFA, PDGFB, PDGFC, PDGFD, PDGFRA, PDGFRB, PDHA1, PDHA2, PDHB, PDHX, PDIA2, PDIA3, PDIA4, PDIA5, PDIA6, PDIK1L
- PDILT, PDK1, PDK2, PDK3, PDK4, PDLIM1, PDLIM2, PDLIM3, PDLIM4, PDLIM5, PDLIM7, PDP1, PDP2, PDPK1, PDPK2P, PDPN, PDPR, PDRG1, PDS5A, PDS5B, PDSS1, PDSS2, PDX1, PDXDC1, PDXK, PDXP, PDYN, PDZD11, PDZD2, PDZD4, PDZD7, PDZD8, PDZRN3, PEA15, PEAK1, PEAK3, PEAR1, PEBP1, PECAM1, PECR, PEDS1, PEF1, PEG10, PEG3, PELI1, PELI2, PELI3, PELO, PELP1, PEMT
- PENK, PEPD, PER1, PER2, PER3, PERM1, PERP, PES1, PET100, PET117, PEX1, PEX10, PEX11A, PEX11B, PEX11G, PEX12, PEX13, PEX14, PEX16, PEX19, PEX2, PEX26, PEX3, PEX39, PEX5, PEX5L, PEX6, PEX7, PF4, PFAS, PFDN1, PFDN2, PFDN4, PFDN5, PFDN6, PFKFB1, PFKFB2, PFKFB3, PFKFB4, PFKL, PFKM, PFKP, PFN1, PFN2, PFN3, PFN4, PGA3, PGA4, PGA5, PGAM1
- PGAM2, PGAM5, PGAP1, PGAP2, PGAP3, PGAP4, PGAP6, PGBD3, PGBD5, PGD, PGGHG, PGK1, PGK2, PGLS, PGLYRP1, PGM1, PGM2, PGM2L1, PGM3, PGM5, PGP, PGPEP1, PGR, PGRMC1, PGRMC2, PGS1, PHACTR1, PHACTR2, PHACTR3, PHACTR4, PHAF1, PHAX, PHB1, PHB2, PHC1, PHC2, PHC3, PHETA1, PHETA2, PHEX, PHF1, PHF10, PHF11, PHF12, PHF13, PHF14, PHF19, PHF2, PHF20, PHF20L1
- PHF21A, PHF23, PHF24, PHF3, PHF5A, PHF6, PHF7, PHF8, PHGDH, PHIP, PHKA1, PHKA2, PHKB, PHKG1, PHKG2, PHLDA1, PHLDA2, PHLDA3, PHLDB1, PHLDB2, PHLPP1, PHLPP2, PHOSPHO1, PHOX2A, PHOX2B, PHPT1, PHTF1, PHTF2, PHYH, PHYHIP, PHYHIPL, PHYKPL, PI3, PI4K2A, PI4K2B, PI4KA, PI4KB, PIAS1, PIAS2, PIAS3, PIAS4, PIBF1, PICALM, PICK1, PID1, PIDD1, PIERCE1, PIERCE2, PIEZO1, PIEZO2

Category: intracellular (part 3 of 5)